MNXR154154: reaction in the MetaNetX namespace

Reaction: Oxidized electron acceptor + (2S)-2-acetolactate = Reduced electron acceptor + CO2 + diacetyl
Not balanced or not checked.
Compounds:
- Oxidized electron acceptor (MNXM1092949; biggM:elecacceptoxi)
- (2S)-2-acetolactate (MNXM1103847; chebi:58476), C5H7O4, charge -1, SMILES CC(=O)[C@](C)(O)C(=O)[O-]
- Reduced electron acceptor (MNXM1092950; biggM:elecacceptred)
- CO2 (MNXM13; chebi:16526), CO2, charge 0, SMILES O=C=O
- diacetyl (MNXM1467; chebi:16583), C4H6O2, charge 0, SMILES CC(=O)C(C)=O

The same reaction in each source database:
- BiGG A2DC: CO2 CO2 + Diacetyl C4H6O2 + Reduced electron acceptor = (S)-2-Acetolactate + Oxidized electron acceptor
